Organism: Homo sapiens

Ligands in cell-cell communication lists:
1. SCRG1 (Scrapie-responsive protein 1): listed by ConnectomeDB2025; PMID 24413464

Receptor: BST1
Protein name: ADP-ribosyl cyclase/cyclic ADP-ribose hydrolase 2